Pathway: thiamine diphosphate biosynthesis
Organism: Ehrlichia ruminantium (strain Gardel)

Class: Cofactor biosynthesis

Member: Phosphomethylpyrimidine synthase, gene thiC (ERGA_CDS_02970), UniProt Q5FHG9, EC 4.1.99.17
  5-amino-1-(5-phospho-beta-D-ribosyl)imidazole + S-adenosyl-L-methionine = 4-amino-2-methyl-5-(phosphooxymethyl)pyrimidine + CO + 5'-deoxyadenosine + formate + L-methionine + 3 H(+) [RHEA:24840]
  Cofactors: [4Fe-4S] cluster
  Evidence for the pathway: by sequence model
